Reactions with no subsystem in Acinetobacter baumannii AB5075 (part 3 of 6)
Subsystem of Curated model of A. baumannii AB5075 (BioModels MODEL2406250009), a genome-scale metabolic model of Acinetobacter baumannii AB5075. It holds 722 reactions and 348 genes.

- H+ + Palmitoyl-ACP (n-C16:0ACP) + Phosphate → Acyl carrier protein + Hexadecanoyl-phosphate (n-C16:0) in the cytosol. Acyl-(acyl carrier protein):phosphate acyltransferase (C16:0), encoded by ABUW_3107. MetaNetX MNXR95398.
- Glycerol 3-phosphate + Hexadecanoyl-phosphate (n-C16:0) → 1-hexadecanoyl-sn-glycerol 3-phosphate + H+ + Phosphate in the cytosol. Acyl-phosphate:glycerol-3-phosphate acyltransferase (C16:0), no gene assigned. MetaNetX MNXR95872.
- 1-hexadecanoyl-sn-glycerol 3-phosphate + Palmitoyl-ACP (n-C16:0ACP) → Acyl carrier protein + 1,2-dihexadecanoyl-sn-glycerol 3-phosphate in the cytosol. 1-hexadecanoyl-sn-glycerol 3-phosphate O-acyltransferase (n-C16:0) (EC 2.3.1.51), encoded by ABUW_0502. MetaNetX MNXR95561.
- CTP + H+ + 1,2-dihexadecanoyl-sn-glycerol 3-phosphate → CDP-1,2-dihexadecanoylglycerol + Diphosphate in the cytosol. CDP-diacylglycerol synthetase (n-C16:0) (EC 2.7.7.41), encoded by ABUW_1738. MetaNetX MNXR97157.
- CDP-1,2-dihexadecanoylglycerol + Glycerol 3-phosphate → CMP + H+ + Phosphatidylglycerophosphate (dihexadecanoyl, n-C16:0) in the cytosol. Phosphatidylglycerol synthase (n-C16:0) (EC 2.7.8.5), encoded by ABUW_3566. MetaNetX MNXR102592.
- H2O + Phosphatidylglycerophosphate (dihexadecanoyl, n-C16:0) → Phosphatidylglycerol (dihexadecanoyl, n-C16:0) + Phosphate in the cytosol. Phosphatidylglycerol phosphate phosphatase (n-C16:0) (EC 3.1.3.27), encoded by ABUW_0091. MetaNetX MNXR102563.
- CDP-1,2-dihexadecanoylglycerol + L-Serine → CMP + H+ + Phosphatidylserine (dihexadecanoyl, n-C16:0) in the cytosol. Phosphatidylserine syntase (n-C16:0) (EC 2.7.8.8), encoded by ABUW_0472. MetaNetX MNXR103269.
- H+ + Phosphatidylserine (dihexadecanoyl, n-C16:0) → CO2 + Phosphatidylethanolamine (dihexadecanoyl, n-C16:0) in the cytosol. Phosphatidylserine decarboxylase (n-C16:0) (EC 4.1.1.65), encoded by ABUW_0103. MetaNetX MNXR103232.
- H2O + 1,2-dihexadecanoyl-sn-glycerol 3-phosphate → 1,2-Diacyl-sn-glycerol (dihexadecanoyl, n-C16:0) + Phosphate in the cytosol. Phosphatidate phosphatase (n-C16:0) (EC 3.1.3.4), encoded by ABUW_3840. MetaNetX MNXR102350.
- 1,2-Diacyl-sn-glycerol (dihexadecanoyl, n-C16:0) + ATP → ADP + H+ + 1,2-dihexadecanoyl-sn-glycerol 3-phosphate in the cytosol. Diacylglycerol kinase (n-C16:0) (EC 2.7.1.107), encoded by ABUW_0919. MetaNetX MNXR97094.
- 3 H+ + Malonyl-[acyl-carrier protein] + 2 Nicotinamide adenine dinucleotide phosphate - reduced + Palmitoyl-ACP (n-C16:0ACP) → Acyl carrier protein + CO2 + H2O + 2 Nicotinamide adenine dinucleotide phosphate + Octadecanoyl-ACP (n-C18:0ACP) in the cytosol. Fatty acid biosynthesis (n-C18:0), encoded by (ABUW_2396 and ABUW_2474) or (ABUW_2474 and ABUW_2396 and ABUW_2930). MetaNetX MNXR99404.
- 1-octadecanoyl-sn-glycerol 3-phosphate + Octadecanoyl-ACP (n-C18:0ACP) → Acyl carrier protein + 1,2-dioctadecanoyl-sn-glycerol 3-phosphate in the cytosol. 1-octadecanoyl-sn-glycerol 3-phosphate O-acyltransferase (n-C18:0) (EC 2.3.1.51), encoded by ABUW_0502. MetaNetX MNXR95565.
- CTP + H+ + 1,2-dioctadecanoyl-sn-glycerol 3-phosphate → CDP-1,2-dioctadecanoylglycerol + Diphosphate in the cytosol. CDP-diacylglycerol synthetase (n-C18:0) (EC 2.7.7.41), encoded by ABUW_1738. MetaNetX MNXR97160.
- CDP-1,2-dioctadecanoylglycerol + Glycerol 3-phosphate → CMP + H+ + Phosphatidylglycerophosphate (dioctadecanoyl, n-C18:0) in the cytosol. Phosphatidylglycerol synthase (n-C18:0) (EC 2.7.8.5), encoded by ABUW_3566. MetaNetX MNXR102595.
- H2O + Phosphatidylglycerophosphate (dioctadecanoyl, n-C18:0) → Phosphatidylglycerol (dioctadecanoyl, n-C18:0) + Phosphate in the cytosol. Phosphatidylglycerol phosphate phosphatase (n-C18:0) (EC 3.1.3.27), encoded by ABUW_0091. MetaNetX MNXR102566.
- CDP-1,2-dioctadecanoylglycerol + L-Serine → CMP + H+ + Phosphatidylserine (dioctadecanoyl, n-C18:0) in the cytosol. Phosphatidylserine syntase (n-C18:0) (EC 2.7.8.8), encoded by ABUW_0472. MetaNetX MNXR103271.
- H+ + Phosphatidylserine (dioctadecanoyl, n-C18:0) → CO2 + Phosphatidylethanolamine (dioctadecanoyl, n-C18:0) in the cytosol. Phosphatidylserine decarboxylase (n-C18:0) (EC 4.1.1.65), encoded by ABUW_0103. MetaNetX MNXR103234.
- H2O + 1,2-dioctadecanoyl-sn-glycerol 3-phosphate → 1,2-Diacyl-sn-glycerol (dioctadecanoyl, n-C18:0) + Phosphate in the cytosol. Phosphatidate phosphatase (n-C18:0), no gene assigned. MetaNetX MNXR102354.
- 1,2-Diacyl-sn-glycerol (dioctadecanoyl, n-C18:0) + ATP → ADP + H+ + 1,2-dioctadecanoyl-sn-glycerol 3-phosphate in the cytosol. Diacylglycerol kinase (n-C18:0), encoded by ABUW_0919. MetaNetX MNXR97098.
- 3 H+ + Malonyl-[acyl-carrier protein] + 2 Nicotinamide adenine dinucleotide phosphate - reduced + Octadecanoyl-ACP (n-C18:0ACP) → Acyl carrier protein + CO2 + H2O + 2 Nicotinamide adenine dinucleotide phosphate + Eicosanoyl-ACP (n-C20:0) in the cytosol. Fatty acid biosynthesis (n-C20:0), encoded by (ABUW_2396 and ABUW_2474) or (ABUW_2474 and ABUW_2396 and ABUW_2930). MetaNetX MNXR99421.
- Glycerol 3-phosphate + Octadecanoyl-ACP (n-C18:0ACP) → 1-octadecanoyl-sn-glycerol 3-phosphate + Acyl carrier protein in the cytosol. Glycerol-3-phosphate acyltransferase (C18:0) (EC 2.3.1.15), encoded by ABUW_0395 or ABUW_3107. MetaNetX MNXR99860.
- 2 H+ + Malonyl-[acyl-carrier protein] + Nicotinamide adenine dinucleotide phosphate - reduced + Palmitoyl-ACP (n-C16:0ACP) → Acyl carrier protein + CO2 + H2O + Nicotinamide adenine dinucleotide phosphate + Cis-octadec-11-enoyl-[acyl-carrier protein] (n-C18:1) in the cytosol. Fatty acid biosynthesis (n-C18:1), encoded by (ABUW_2396 and ABUW_2474) or (ABUW_2474 and ABUW_2396 and ABUW_2930). MetaNetX MNXR99419.
- Glycerol 3-phosphate + Cis-octadec-11-enoyl-[acyl-carrier protein] (n-C18:1) → 1-octadec-11-enoyl-sn-glycerol 3-phosphate + Acyl carrier protein in the cytosol. Glycerol-3-phosphate acyltransferase (C18:1) (EC 2.3.1.15), encoded by ABUW_0395 or ABUW_3107. MetaNetX MNXR99862.
- Glycerol 3-phosphate + Palmitoyl-ACP (n-C16:0ACP) → 1-hexadecanoyl-sn-glycerol 3-phosphate + Acyl carrier protein in the cytosol. Glycerol-3-phosphate acyltransferase (C16:0) (EC 2.3.1.15), encoded by ABUW_0395 or ABUW_3107. MetaNetX MNXR99857.
- 2 H+ + Malonyl-[acyl-carrier protein] + Nicotinamide adenine dinucleotide phosphate - reduced + Palmitoyl-ACP (n-C16:0ACP) → (R)-3-Hydroxyoctadecanoyl-[acyl-carrier protein] + Acyl carrier protein + CO2 + Nicotinamide adenine dinucleotide phosphate in the cytosol. 3-hydroxy-octadecanoyl-ACP synthesis, encoded by (ABUW_2396 and ABUW_2474) or ABUW_1863 or (ABUW_2474 and ABUW_2396 and ABUW_2930). MetaNetX MNXR100927.
- 2 H+ + Malonyl-[acyl-carrier protein] + Myristoyl-ACP (n-C14:0ACP) + Nicotinamide adenine dinucleotide phosphate - reduced → Acyl carrier protein + CO2 + H2O + Cis-hexadec-9-enoyl-[acyl-carrier protein] (n-C16:1) + Nicotinamide adenine dinucleotide phosphate in the cytosol. Fatty acid biosynthesis (n-C16:1), encoded by (ABUW_2396 and ABUW_2474) or (ABUW_2474 and ABUW_2396 and ABUW_2930). MetaNetX MNXR99418.
- 1-hexadec-9-enoyl-sn-glycerol 3-phosphate + Cis-hexadec-9-enoyl-[acyl-carrier protein] (n-C16:1) → Acyl carrier protein + 1,2-dihexadec-9-enoyl-sn-glycerol 3-phosphate in the cytosol. 1-hexadec-7-enoyl-sn-glycerol 3-phosphate O-acyltransferase (n-C16:1) (EC 2.3.1.51), encoded by ABUW_0502. MetaNetX MNXR95564.
- CTP + H+ + 1,2-dihexadec-9-enoyl-sn-glycerol 3-phosphate → CDP-1,2-dihexadec-9-enoylglycerol + Diphosphate in the cytosol. CDP-diacylglycerol synthetase (n-C16:1) (EC 2.7.7.41), encoded by ABUW_1738. MetaNetX MNXR97159.
- CDP-1,2-dihexadec-9-enoylglycerol + Glycerol 3-phosphate → CMP + H+ + Phosphatidylglycerophosphate (dihexadec-9-enoyl, n-C16:1) in the cytosol. Phosphatidylglycerol synthase (n-C16:1) (EC 2.7.8.5), encoded by ABUW_3566. MetaNetX MNXR102594.
- H2O + Phosphatidylglycerophosphate (dihexadec-9-enoyl, n-C16:1) → Phosphatidylglycerol (dihexadec-9-enoyl, n-C16:1) + Phosphate in the cytosol. Phosphatidylglycerol phosphate phosphatase (n-C16:1) (EC 3.1.3.27), encoded by ABUW_0091. MetaNetX MNXR102565.
- CDP-1,2-dihexadec-9-enoylglycerol + L-Serine → CMP + H+ + Phosphatidylserine (dihexadec-9-enoyl, n-C16:1) in the cytosol. Phosphatidylserine syntase (n-C16:1) (EC 2.7.8.8), encoded by ABUW_0472. MetaNetX MNXR103270.
- H+ + Phosphatidylserine (dihexadec-9-enoyl, n-C16:1) → CO2 + Phosphatidylethanolamine (dihexadec-9enoyl, n-C16:1) in the cytosol. Phosphatidylserine decarboxylase (n-C16:1) (EC 4.1.1.65), encoded by ABUW_0103. MetaNetX MNXR103233.
- Cis-hexadec-9-enoyl-[acyl-carrier protein] (n-C16:1) + KDO(2)-lipid IV(A) → Acyl carrier protein + KDO(2)-lipid IV(A) with palmitoleoyl in the cytosol. Endotoxin Synthesis (palmitoleoyl ACP), encoded by ABUW_2630 or ABUW_3447. MetaNetX MNXR97903.
- Glycerol 3-phosphate + Cis-hexadec-9-enoyl-[acyl-carrier protein] (n-C16:1) → 1-hexadec-9-enoyl-sn-glycerol 3-phosphate + Acyl carrier protein in the cytosol. Glycerol-3-phosphate acyltransferase (C16:1) (EC 2.3.1.15), encoded by ABUW_0395 or ABUW_3107. MetaNetX MNXR99859.
- Glycerol 3-phosphate + Myristoyl-ACP (n-C14:0ACP) → 1-tetradecanoyl-sn-glycerol 3-phosphate + Acyl carrier protein in the cytosol. Glycerol-3-phosphate acyltransferase (C14:0) (EC 2.3.1.15), encoded by ABUW_3107. MetaNetX MNXR99855.
- 2 H+ + Malonyl-[acyl-carrier protein] + Myristoyl-ACP (n-C14:0ACP) + Nicotinamide adenine dinucleotide phosphate - reduced → R-3-hydroxypalmitoyl-[acyl-carrier protein] + Acyl carrier protein + CO2 + Nicotinamide adenine dinucleotide phosphate in the cytosol. KAS HP, encoded by (ABUW_2396 and ABUW_2474) or (ABUW_2474 and ABUW_2396 and ABUW_2930).
- Dodecanoyl-ACP (n-C12:0ACP) + 2 H+ + Malonyl-[acyl-carrier protein] + Nicotinamide adenine dinucleotide phosphate - reduced → Acyl carrier protein + CO2 + H2O + Nicotinamide adenine dinucleotide phosphate + Cis-tetradec-7-enoyl-[acyl-carrier protein] (n-C14:1) in the cytosol. Fatty acid biosynthesis (n-C14:1), encoded by (ABUW_2396 and ABUW_2474) or (ABUW_2474 and ABUW_2396 and ABUW_2930). MetaNetX MNXR99417.
- H+ + Phosphate + Cis-tetradec-7-enoyl-[acyl-carrier protein] (n-C14:1) → Acyl carrier protein + Tetradecanoyl-phosphate (n-C14:1) in the cytosol. Acyl-(acyl carrier protein):phosphate acyltransferase (C14:1), encoded by ABUW_3107. MetaNetX MNXR95397.
- Glycerol 3-phosphate + Tetradecanoyl-phosphate (n-C14:1) → 1-tetradec-7-enoyl-sn-glycerol 3-phosphate + H+ + Phosphate in the cytosol. Acyl-phosphate:glycerol-3-phosphate acyltransferase (C14:1), no gene assigned. MetaNetX MNXR95871.
- 1-tetradec-7-enoyl-sn-glycerol 3-phosphate + Cis-tetradec-7-enoyl-[acyl-carrier protein] (n-C14:1) → Acyl carrier protein + 1,2-ditetradec-7-enoyl-sn-glycerol 3-phosphate in the cytosol. 1-tetradec-7-enoyl-sn-glycerol 3-phosphate O-acyltransferase (n-C14:1) (EC 2.3.1.51), no gene assigned. MetaNetX MNXR95560.
- CTP + H+ + 1,2-ditetradec-7-enoyl-sn-glycerol 3-phosphate → CDP-1,2-ditetradec-7-enoylglycerol + Diphosphate in the cytosol. CDP-diacylglycerol synthetase (n-C14:1) (EC 2.7.7.41), encoded by ABUW_1738. MetaNetX MNXR97156.
- CDP-1,2-ditetradec-7-enoylglycerol + Glycerol 3-phosphate → CMP + H+ + Phosphatidylglycerophosphate (ditetradec-7-enoyl, n-C14:1) in the cytosol. Phosphatidylglycerol synthase (n-C14:1), no gene assigned. MetaNetX MNXR102591.
- H2O + Phosphatidylglycerophosphate (ditetradec-7-enoyl, n-C14:1) → Phosphatidylglycerol (ditetradec-7-enoyl, n-C14:1) + Phosphate in the cytosol. Phosphatidylglycerol phosphate phosphatase (n-C14:1), encoded by ABUW_0091. MetaNetX MNXR102562.
- CDP-1,2-ditetradec-7-enoylglycerol + L-Serine → CMP + H+ + Phosphatidylserine (ditetradec-7-enoyl, n-C14:1) in the cytosol. Phosphatidylserine syntase (n-C14:1), no gene assigned. MetaNetX MNXR103268.
- H+ + Phosphatidylserine (ditetradec-7-enoyl, n-C14:1) → CO2 + Phosphatidylethanolamine (ditetradec-7-enoyl, n-C14:1) in the cytosol. Phosphatidylserine decarboxylase (n-C14:1), no gene assigned. MetaNetX MNXR103231.
- Glycerol 3-phosphate + Cis-tetradec-7-enoyl-[acyl-carrier protein] (n-C14:1) → 1-tetradec-7-enoyl-sn-glycerol 3-phosphate + Acyl carrier protein in the cytosol. Glycerol-3-phosphate acyltransferase (C14:1) (EC 2.3.1.15), encoded by ABUW_3107. MetaNetX MNXR99856.
- Dodecanoyl-ACP (n-C12:0ACP) + Glycerol 3-phosphate → 1-dodecanoyl-sn-glycerol 3-phosphate + Acyl carrier protein in the cytosol. Glycerol-3-phosphate acyltransferase (C12:0) (EC 2.3.1.15), encoded by ABUW_0395 or ABUW_3107. MetaNetX MNXR99854.
- Dodecanoyl-ACP (n-C12:0ACP) + 2 H+ + Malonyl-[acyl-carrier protein] + Nicotinamide adenine dinucleotide phosphate - reduced → (R)-3-Hydroxytetradecanoyl-[acyl-carrier protein] + Acyl carrier protein + CO2 + Nicotinamide adenine dinucleotide phosphate in the cytosol. 3-hydroxy-myristoyl-ACP synthesis, encoded by ABUW_3108 or ABUW_2413 or ABUW_2435 or (ABUW_3065 and ABUW_3108). MetaNetX MNXR100914.
- Glycerol 3-phosphate + Octadecanoyl-phosphate (n-C18:0) → 1-octadecanoyl-sn-glycerol 3-phosphate + H+ + Phosphate in the cytosol. Acyl-phosphate:glycerol-3-phosphate acyltransferase (C18:0), no gene assigned. MetaNetX MNXR95874.
- CTP + H+ + 1,2-dioctadec-11-enoyl-sn-glycerol 3-phosphate → CDP-1,2-dioctadec-11-enoylglycerol + Diphosphate in the cytosol. CDP-diacylglycerol synthetase (n-C18:1) (EC 2.7.7.41), encoded by ABUW_1738. MetaNetX MNXR97161.
- CDP-1,2-dioctadec-11-enoylglycerol + Glycerol 3-phosphate → CMP + H+ + Phosphatidylglycerophosphate (dioctadec-11-enoyl, n-C18:1) in the cytosol. Phosphatidylglycerol synthase (n-C18:1) (EC 2.7.8.5), encoded by ABUW_3566. MetaNetX MNXR102596.
- H2O + Phosphatidylglycerophosphate (dioctadec-11-enoyl, n-C18:1) → Phosphatidylglycerol (dioctadec-11-enoyl, n-C18:1) + Phosphate in the cytosol. Phosphatidylglycerol phosphate phosphatase (n-C18:1) (EC 3.1.3.27), encoded by ABUW_0091. MetaNetX MNXR102567.
- CDP-1,2-dioctadec-11-enoylglycerol + L-Serine → CMP + H+ + Phosphatidylserine (dioctadec-11-enoyl, n-C18:1) in the cytosol. Phosphatidylserine syntase (n-C18:1) (EC 2.7.8.8), encoded by ABUW_0472. MetaNetX MNXR103272.
- H+ + Phosphatidylserine (dioctadec-11-enoyl, n-C18:1) → CO2 + Phosphatidylethanolamine (dioctadec-11-enoyl, n-C18:1) in the cytosol. Phosphatidylserine decarboxylase (n-C18:1) (EC 4.1.1.65), encoded by ABUW_0103. MetaNetX MNXR103235.
- Glycerol 3-phosphate + Hexadecanoyl-phosphate (n-C16:1) → 1-hexadec-9-enoyl-sn-glycerol 3-phosphate + H+ + Phosphate in the cytosol. Acyl-phosphate:glycerol-3-phosphate acyltransferase (C16:1), no gene assigned. MetaNetX MNXR95873.
- Glycerol 3-phosphate + Octadecanoyl-phosphate (n-C18:1) → 1-octadec-11-enoyl-sn-glycerol 3-phosphate + H+ + Phosphate in the cytosol. Acyl-phosphate:glycerol-3-phosphate acyltransferase (C18:1), no gene assigned. MetaNetX MNXR95875.
- H+ + Nicotinamide adenine dinucleotide phosphate - reduced + Trans-3-cis-11-vacceoyl-[acyl-carrier protein] → Nicotinamide adenine dinucleotide phosphate + Cis-octadec-11-enoyl-[acyl-carrier protein] (n-C18:1) in the cytosol. Enoyl-[acyl-carrier-protein] reductase (NADPH) (n-C18:1) (EC 1.3.1.10), encoded by ABUW_3365. MetaNetX MNXR97862.
- H+ + Nicotinamide adenine dinucleotide phosphate - reduced + Trans-3-cis-9-palmitoleoyl-[acyl-carrier protein] → Cis-hexadec-9-enoyl-[acyl-carrier protein] (n-C16:1) + Nicotinamide adenine dinucleotide phosphate in the cytosol. Enoyl-[acyl-carrier-protein] reductase (NADPH) (n-C16:1) (EC 1.3.1.10), encoded by ABUW_3365. MetaNetX MNXR97858.
- But-2-enoyl-[acyl-carrier protein] + H+ + Nicotinamide adenine dinucleotide phosphate - reduced → Butyryl-ACP (n-C4:0ACP) + Nicotinamide adenine dinucleotide phosphate in the cytosol. Enoyl-[acyl-carrier-protein] reductase (NADPH) (n-C4:0) (EC 2.3.1.86), encoded by ABUW_3365. MetaNetX MNXR97864.
- 4-Hydroxy-L-threonine + ATP → ADP + H+ + O-Phospho-4-hydroxy-L-threonine in the cytosol. 4-Hydroxy-L-threonine kinase (EC 2.7.1.-), no gene assigned. Rhea 28787, 28788; MetaNetX MNXR95023.
- 1-deoxy-D-xylulose 5-phosphate + Nicotinamide adenine dinucleotide + O-Phospho-4-hydroxy-L-threonine → CO2 + H+ + 2 H2O + Nicotinamide adenine dinucleotide - reduced + Pyridoxine 5'-phosphate + Phosphate in the cytosol. Pyridoxine 5'-phosphate synthase, encoded by ABUW_0495 and ABUW_1036. MetaNetX MNXR102439.
- Arbutin 6-phosphate + H2O → D-Glucose 6-phosphate + Hydroquinone in the cytosol. Arbutin 6-phosphate glucohydrolase (EC 3.2.1.86), no gene assigned. MetaNetX MNXR95165.
- D-Glucose 6-phosphate + Nicotinamide adenine dinucleotide phosphate ⇌ 6-phospho-D-glucono-1,5-lactone + H+ + Nicotinamide adenine dinucleotide phosphate - reduced in the cytosol. Glucose 6-phosphate dehydrogenase (EC 1.1.1.49, 1.1.1.363), no gene assigned. Rhea 15841, 15842; KEGG R00835; MetaNetX MNXR99907.
- D-Glucose 6-phosphate ⇌ Beta D glucose 6 phosphate in the cytosol. Glucose 6 phosphate isomerase (EC 5.3.1.9, 5.1.3.15), encoded by ABUW_3817. MetaNetX MNXR99909.
- D-Glucose 6-phosphate + H2O → D-Glucose + Phosphate in the cytosol. Glucose-6-phosphate phosphatase (EC 3.1.3.9, 3.1.3.58), encoded by ABUW_3230. Rhea 16689, 16690; KEGG R00303; MetaNetX MNXR99912.
- D-Glucose 6-phosphate → 1D-myo-Inositol 1-phosphate in the cytosol. Myo Inositol 1 phosphate synthase (EC 5.5.1.4), encoded by ABUW_2941. MetaNetX MNXR101571.
- D-Glucose 6-phosphate ⇌ D-Fructose 6-phosphate in the cytosol. Glucose-6-phosphate isomerase (EC 5.3.1.9), encoded by ABUW_3817. MetaNetX MNXR102535.
- D-Fructose 6-phosphate ⇌ Dihydroxyacetone + Glyceraldehyde 3-phosphate in the cytosol. Fructose 6-phosphate aldolase (EC 4.1.2.-), no gene assigned. Rhea 28002, 28003; MetaNetX MNXR99075.
- Dihydroxyacetone + Phosphoenolpyruvate → Dihydroxyacetone phosphate + Pyruvate in the cytosol. Dihydroxyacetone phosphotransferase (EC 2.7.1.121), encoded by ABUW_3468. Rhea 18381, 18382; KEGG R01012; MetaNetX MNXR97364.
- Alpha-D-Ribose 5-phosphate + D-Xylulose 5-phosphate ⇌ Glyceraldehyde 3-phosphate + Sedoheptulose 7-phosphate in the cytosol. Transketolase (EC 2.2.1.1), encoded by ABUW_2928 or ABUW_2295 or ABUW_2927 or (ABUW_2927 and ABUW_2928). MetaNetX MNXR104868.
- D-Fructose 6-phosphate + H2O → D-Fructose + Phosphate in the cytosol. D-fructose 6-phosphate phosphatase, encoded by ABUW_3230. MetaNetX MNXR99077.
- D-Fructose 6-phosphate + L-Glutamine → D-Glucosamine 6-phosphate + L-Glutamate in the cytosol. Glutamine-fructose-6-phosphate transaminase (EC 2.6.1.16), encoded by ABUW_0089. MetaNetX MNXR100107.
- D-Glucose 6-phosphate + UDPglucose → H+ + Alpha,alpha'-Trehalose 6-phosphate + UDP in the cytosol. Alpha,alpha-trehalose-phosphate synthase (UDP-forming) (EC 2.4.1.15), encoded by ABUW_3123. Rhea 18889, 18890; KEGG R00836, R06043; MetaNetX MNXR143415.
- H2O + Alpha,alpha'-Trehalose 6-phosphate → D-Fructose + D-Glucose 6-phosphate in the cytosol. Beta-fructofuranosidase, no gene assigned. MetaNetX MNXR99591.
- 3-Oxododecanoyl-CoA + Coenzyme A → Acetyl-CoA + Decanoyl-CoA (n-C10:0CoA) in the cytosol. Acetyl-CoA C-acyltransferase (decanoyl-CoA) (r) (EC 2.3.1.9), encoded by ABUW_1674 or ABUW_0638 or ABUW_0647 or ABUW_3573. MetaNetX MNXR95199.
- Decanoyl-CoA (n-C10:0CoA) + Flavin adenine dinucleotide oxidized ⇌ Trans-Dec-2-enoyl-CoA + Flavin adenine dinucleotide reduced in the cytosol. Acyl-CoA dehydrogenase (decanoyl-CoA) (EC 1.3.99.3), encoded by ABUW_2460 or ABUW_2193 or ABUW_0606 or ABUW_1227 or ABUW_2194 or ABUW_2467. MetaNetX MNXR95298.
- Nicotinamide adenine dinucleotide + Decanoyl CoA ⇌ Trans-Dec-2-enoyl-CoA + H+ + Nicotinamide adenine dinucleotide - reduced in the cytosol. Acyl CoA dehydrogenase  decanoyl CoA (EC 1.1.1.-, 1.3.99.3), encoded by ABUW_0434 or ABUW_2467. MetaNetX MNXR95312.
- Decanoyl-CoA (n-C10:0CoA) + H2O → Coenzyme A + Decanoate (n-C10:0) + H+ in the cytosol. Fatty-acid-CoA thioesterase (decanoate) (EC 3.1.2.2), encoded by ABUW_0396. MetaNetX MNXR99127.
- Nicotinamide adenine dinucleotide + Dodecanoyl CoA n C120CoA ⇌ H+ + Nicotinamide adenine dinucleotide - reduced + Trans Dodec 2 enoyl CoA in the cytosol. Acyl CoA dehydrogenase  dodecanoyl CoA, encoded by ABUW_0434 or ABUW_2467. MetaNetX MNXR95314.
- (S)-3-Hydroxydodecanoyl-CoA ⇌ H2O + Trans Dodec 2 enoyl CoA in the cytosol. 3 hydroxyacyl CoA dehydratase  3 hydroxydodecanoyl CoA, encoded by ABUW_3307.
- Citrate ⇌ Isocitrate in the cytosol. Aconitate hydratase (EC 4.2.1.3), encoded by ABUW_1593 or ABUW_3346. Rhea 10336, 10337; KEGG R01324; MetaNetX MNXR95384.
- Coenzyme A + H2O → 2 H+ + Pantetheine 4'-phosphate + Adenosine 3',5'-bisphosphate in the cytosol. Acyl Carrier Protein Synthase (EC 3.6.1.-), encoded by ABUW_3238. KEGG R10747; MetaNetX MNXR95402.
- AMP + GTP ⇌ ADP + GDP in the cytosol. Adentylate kinase (GTP) (EC 2.7.4.4, 2.7.4.10), encoded by ABUW_2873. Rhea 29863, 29864; MetaNetX MNXR95452.
- ADPribose + H2O → AMP + 2 H+ + Alpha-D-Ribose 5-phosphate in the cytosol. ADPribose diphosphatase (EC 3.6.1.13), encoded by ABUW_1944. MetaNetX MNXR95480.
- ATP + Alpha-D-Ribose 5-phosphate ⇌ AMP + H+ + 5-Phospho-alpha-D-ribose 1-diphosphate in the cytosol. Phosphoribosylpyrophosphate synthetase (EC 2.7.6.1), encoded by ABUW_1942 or ABUW_3097. MetaNetX MNXR103215.
- H2O + Alpha-D-Ribose 5-phosphate → Phosphate + D-Ribose in the cytosol. Ribose 5-phosphate phosphatase, encoded by ABUW_3230. MetaNetX MNXR103410.
- ATP + D-Ribose → ADP + H+ + Alpha-D-Ribose 5-phosphate in the cytosol. Ribokinase (EC 2.7.1.15), no gene assigned. MetaNetX MNXR103431.
- Alpha-D-Ribose 5-phosphate ⇌ D-Ribulose 5-phosphate in the cytosol. Ribose-5-phosphate isomerase (EC 5.3.1.6), encoded by ABUW_1807. MetaNetX MNXR104084.
- D-Ribulose 5-phosphate ⇌ D-Arabinose 5-phosphate in the cytosol. Arabinose-5-phosphate isomerase (EC 5.3.1.13), encoded by ABUW_2649. Rhea 23104, 23105; KEGG R01530; MetaNetX MNXR95132.
- N-Acetyl-D-glucosamine(anhydrous)N-Acetylmuramyl-tripeptide + H2O → L-alanine-D-glutamate-meso-2,6-diaminoheptanedioate + N-Acetyl-D-glucosamine(anhydrous)N-Acetylmuramic acid in the cytosol. N-Acetyl-D-glucosamine(anhydrous)N-Acetylmuramyl-tripeptide amidase, encoded by ABUW_3837. MetaNetX MNXR95543.
- L-alanine-D-glutamate-meso-2,6-diaminoheptanedioate + ATP + UDP-N-acetylmuramate → ADP + H+ + Phosphate + UDP-N-acetylmuramoyl-L-alanyl-D-gamma-glutamyl-meso-2,6-diaminopimelate in the cytosol. UDP-N-acetylmuramate:L-alanyl-gamma-D-glutamyl-meso-diaminopimelate ligase, encoded by ABUW_3888. MetaNetX MNXR143440.
- D-Alanyl-D-alanine + ATP + UDP-N-acetylmuramoyl-L-alanyl-D-gamma-glutamyl-meso-2,6-diaminopimelate → ADP + H+ + Phosphate + UDP-N-acetylmuramoyl-L-alanyl-D-glutamyl-meso-2,6-diaminopimeloyl-D-alanyl-D-alanine in the cytosol. UDP-N-acetylmuramoyl-L-alanyl-D-glutamyl-meso-2,6-diaminopimeloyl-D-alanyl-D-alanine synthetase (EC 6.3.2.10), encoded by ABUW_0285. MetaNetX MNXR105094.
- Undecaprenyl phosphate + UDP-N-acetylmuramoyl-L-alanyl-D-glutamyl-meso-2,6-diaminopimeloyl-D-alanyl-D-alanine → Undecaprenyl-diphospho-N-acetylmuramoyl-L-alanyl-D-glutamyl-meso-2,6-diaminopimeloyl-D-alanyl-D-alanine + UMP in the cytosol. Phospho-N-acetylmuramoyl-pentapeptide-transferase (meso-2,6-diaminopimelate) (EC 2.7.8.13), encoded by ABUW_0286. MetaNetX MNXR102373.
- N-Acetyl-D-glucosamine(anhydrous)N-Acetylmuramic acid + H2O → N-Acetyl-D-glucosamine + 1,6-anhydrous-N-Acetylmuramate in the cytosol. N-Acetyl-D-glucosamine(anhydrous)N-Acetylmuramyl beta -1,4-N-acetylglucosaminidase, encoded by ABUW_3386. MetaNetX MNXR95550.
- 1,6-anhydrous-N-Acetylmuramate + ATP + H2O → N-acetylmuramate 6-phosphate + ADP + H+ in the cytosol. 1,6-anhydrous-N-Acetylmuramate kinase, encoded by ABUW_0013. MetaNetX MNXR95840.
- N-Acetyl-D-glucosamine(anhydrous)N-Acetylmuramyl-tripeptide + H2O → N-Acetyl-D-glucosamine + 1,6-anhydrous-N-Acetylmuramyl-tripeptide in the cytosol. N-Acetyl-D-glucosamine(anhydrous)N-Acetylmuramyl-tripeptide beta -1,4-N-acetylglucosaminidase, encoded by ABUW_3386. MetaNetX MNXR95544.
- 1,6-anhydrous-N-Acetylmuramyl-tripeptide + H2O → L-alanine-D-glutamate-meso-2,6-diaminoheptanedioate + 1,6-anhydrous-N-Acetylmuramate in the cytosol. Anhydrous-N-Acetylmuramyl-tripeptide amidase, encoded by ABUW_3837. MetaNetX MNXR95792.
- N-Acetyl-D-glucosamine(anhydrous)N-Acetylmuramyl-tetrapeptide + H2O → L-alanine-D-glutamate-meso-2,6-diaminoheptanedioate-D-alanine + N-Acetyl-D-glucosamine(anhydrous)N-Acetylmuramic acid in the cytosol. N-Acetyl-D-glucosamine(anhydrous)N-Acetylmuramyl-tetrapeptide amidase, encoded by ABUW_3837. MetaNetX MNXR95546.
- L-alanine-D-glutamate-meso-2,6-diaminoheptanedioate-D-alanine + ATP + UDP-N-acetylmuramate → ADP + H+ + Phosphate + UDP-N-acetylmuramoyl-L-alanyl-D-gamma-glutamyl-meso-2,6-diaminopimelate-D-alanine in the cytosol. UDP-N-acetylmuramate:L-alanyl-gamma-D-glutamyl-meso-diaminopimelate-D-alanine ligase, encoded by ABUW_3888. MetaNetX MNXR143441.
- H2O + UDP-N-acetylmuramoyl-L-alanyl-D-gamma-glutamyl-meso-2,6-diaminopimelate-D-alanine → D-Alanine + UDP-N-acetylmuramoyl-L-alanyl-D-gamma-glutamyl-meso-2,6-diaminopimelate in the cytosol. UDP-N-acetylmuramoyl-L-alanyl-D-gamma-glutamyl-meso-2,6-diaminopimelate-D-alanine L,D-carboxypeptidase, no gene assigned. MetaNetX MNXR105116.
- N-Acetyl-D-glucosamine(anhydrous)N-Acetylmuramyl-tetrapeptide + H2O → N-Acetyl-D-glucosamine + 1,6-anhydrous-N-Acetylmuramyl-tetrapeptide in the cytosol. N-Acetyl-D-glucosamine(anhydrous)N-Acetylmuramyl-tetrapeptide beta -1,4-N-acetylglucosaminidase, encoded by ABUW_3386. MetaNetX MNXR95548.
- 1,6-anhydrous-N-Acetylmuramyl-tetrapeptide + H2O → L-alanine-D-glutamate-meso-2,6-diaminoheptanedioate-D-alanine + 1,6-anhydrous-N-Acetylmuramate in the cytosol. Anhydrous-N-Acetylmuramyl-tetrapeptide amidase, encoded by ABUW_3837. MetaNetX MNXR95793.
- Nicotinamide adenine dinucleotide + 1-Propanol ⇌ H+ + Nicotinamide adenine dinucleotide - reduced + Propanal in the cytosol. Alcohol dehydrogenase (propanol) (EC 1.1.1.202), encoded by ABUW_1624 or ABUW_1684.
- H2O + Nicotinamide adenine dinucleotide + Propanal → 2 H+ + Nicotinamide adenine dinucleotide - reduced + Propionate (n-C3:0) in the cytosol. Aldehyde dehydrogenase  propanal  NAD, encoded by ABUW_2496. MetaNetX MNXR95751.
- ATP + Coenzyme A + Propionate (n-C3:0) → ADP + Phosphate + Propanoyl-CoA in the cytosol. Acetate-CoA ligase (ADP-forming) (EC 6.2.1.13), encoded by ABUW_0175. MetaNetX MNXR95221.
- Propanoyl-CoA + Succinate → Propionate (n-C3:0) + Succinyl-CoA in the cytosol. Propanoyl-CoA: succinate CoA-transferase (EC 2.8.3.1), encoded by ABUW_0255. MetaNetX MNXR103103.
- ADP + Propanoyl phosphate ⇌ ATP + Propionate (n-C3:0) in the cytosol. Propionate kinase (EC 2.7.2.15), encoded by ABUW_3122 or ABUW_3395. MetaNetX MNXR95897.
- H2O + Nicotinamide adenine dinucleotide phosphate + Propanal → 2 H+ + Nicotinamide adenine dinucleotide phosphate - reduced + Propionate (n-C3:0) in the cytosol. Aldehyde dehydrogenase (propanal, NADP), encoded by ABUW_1621. MetaNetX MNXR95754.
- Acetol + H+ + Nicotinamide adenine dinucleotide phosphate - reduced → (S)-Propane-1,2-diol + Nicotinamide adenine dinucleotide phosphate in the cytosol. Aldose reductase (acetol), no gene assigned. MetaNetX MNXR95789.
- H+ + L-Lactaldehyde + Nicotinamide adenine dinucleotide - reduced ⇌ (S)-Propane-1,2-diol + Nicotinamide adenine dinucleotide in the cytosol. Lacaldehyde reductase (S-propane-1,2-diol forming) (EC 1.1.1.77), encoded by ABUW_0858. Rhea 15933, 15934; KEGG R02258; MetaNetX MNXR95714.
- H2O + L-Prolinylglycine → Glycine + L-Proline in the cytosol. Aminopeptidase (pro-gly), encoded by ABUW_1630 or ABUW_1368 or ABUW_3646. Rhea 28799, 28800; MetaNetX MNXR95829.
- 2 ATP + H+ → P1,P4-Bis(5'-adenosyl) tetraphosphate + Diphosphate in the cytosol. Ap4A synthetase (EC 2.7.7.-), encoded by ABUW_0948. Rhea 34935, 34936; MetaNetX MNXR95858.
- D Arabinose ⇌ D-Ribulose in the cytosol. L-fucose isomerase (EC 5.3.1.3), encoded by ABUW_2634. Rhea 13849, 13850; KEGG R01577; MetaNetX MNXR95909.
- L-Arabinose ⇌ L-Ribulose in the cytosol. L-arabinose isomerase (EC 5.3.1.4, 5.3.1.5), no gene assigned. MetaNetX MNXR95922.
- ATP + L-Ribulose → ADP + H+ + L-Ribulose 5-phosphate in the cytosol. Ribokinase (EC 2.7.1.16, 2.7.1.15), no gene assigned. MetaNetX MNXR103431.
- 4-Phospho-L-aspartate + H+ + Nicotinamide adenine dinucleotide phosphate - reduced → L-Aspartate 4-semialdehyde + Nicotinamide adenine dinucleotide phosphate + Phosphate in the cytosol. Aspartate semialdehyde dehydrogenase  irreversible (EC 1.2.1.11), encoded by ABUW_3451.
- L-Homoserine + Nicotinamide adenine dinucleotide ⇌ L-Aspartate 4-semialdehyde + H+ + Nicotinamide adenine dinucleotide - reduced in the cytosol. HSDx (EC 1.1.1.3), encoded by ABUW_3636.
- L-Aspartate + Ubiquinone-8 → H+ + Iminoaspartate + Ubiquinol-8 in the cytosol. L-aspartate oxidase, encoded by ABUW_1026. Rhea 28683, 28684; MetaNetX MNXR96091.
- Arsenate + 2 Reduced glutathione → Arsenite + Oxidized glutathione + H2O in the cytosol. Arsenate reductase (EC 1.20.4.1), encoded by ABUW_2371 or ABUW_3667. MetaNetX MNXR96113.